pathway: Aflatoxin biosynthesis

ModelSEED model template for microbial. Each reaction is followed by the functional roles that bring it into a model.

S-Adenosyl-L-methionine + 6-Demethylsterigmatocystin <=> S-Adenosyl-homocysteine + H+ + Sterigmatocystin (rxn02232; conditional)
S-Adenosyl-L-methionine + Sterigmatocystin <=> S-Adenosyl-homocysteine + H+ + O-Methylsterigmatocystin (rxn02231; conditional)
2 NADPH + 2 O2 + 2 H+ + O-Methylsterigmatocystin => H2O + 2 NADP + CO2 + Methanol + Aflatoxin B1 (rxn25625; gapfilling)
O2 + norsolorinate anthrone => H2O + hexanoyl-1,3,6,8-tetrahydroxy-anthraquinone (rxn22001; gapfilling)
NADPH + 2 H+ + hexanoyl-1,3,6,8-tetrahydroxy-anthraquinone <=> NADP + (1'S)-averantin (rxn37421; gapfilling)
NADPH + O2 + H+ + (1'S)-averantin => H2O + NADP + (1'S,5'S)-hydroxyaverantin (rxn25605; gapfilling)
NAD + (1'S,5'S)-hydroxyaverantin <=> NADH + H+ + 5'-ketoaverantin (rxn25609; gapfilling)
5'-ketoaverantin <=> H2O + (1'S,5'S)-averufin (rxn25611; gapfilling)
6-Demethylsterigmatocystin => anthra[2,3-b]furo[3,2-d]furan-5,10-dione, 3a,12a-dihydro-4,6,8-trihydroxy-, (3aS-cis)- (rxn25624; gapfilling)
dihydrodemethylsterigmatocystin => Versicolorin C (rxn25628; gapfilling)
S-Adenosyl-L-methionine + dihydrodemethylsterigmatocystin <=> S-Adenosyl-homocysteine + H+ + dihydrosterigmatocystin (rxn25631; gapfilling)
O-Methylsterigmatocystin => Aflatoxin G1 (rxn25627; gapfilling)